SMF2 (SGD:S000001092)
Organism: Saccharomyces cerevisiae S288C
Type: Gene Ontology causal activity model

Annotated activities:
- SMF2 acts in intracellular cobalt ion homeostasis [genetic interaction: PMID 9115231]
- SMF2 acts in intracellular manganese ion homeostasis [mutant phenotype: PMID 11602606]
- SMF2 acts in cobalt ion transport [genetic interaction: PMID 9115231]
- SMF2 acts in manganese ion transport [mutant phenotype: PMID 11602606]
- SMF2 has transmembrane transporter activity [direct assay: PMID 10574989]
Other statements:
- SMF2 (located in late endosome) [direct assay: PMID 25713143]
- SMF2 (located in mitochondrion) [high throughput direct assay: PMID 14576278]
- SMF2 (located in trans-Golgi network) [direct assay: PMID 25713143]